Pathway figure: Glucolipotoxicity Impairs Ceramide Flow from the Endoplasmic Reticulum to the Golgi Apparatus in INS-1 Beta-Cells
Paper: Glucolipotoxicity Impairs Ceramide Flow from the Endoplasmic Reticulum to the Golgi Apparatus in INS-1 β-Cells. Enida Gjoni, et al. PLoS One. 2014;9(10):e110875. PMC4211692, F8

Caption: Glucolipotoxicity impairs CERT- and vesicular-mediated Cer traffic. Glucolipotoxicity decrease the amount of active CERT significantly decreasing a) the total amount of the protein and b) the phosphorylation of CERT SR motif that is no longer able to localize at the Golgi apparatus. Moreover glucolipotoxicity inhibits PI3K/Akt pathway that could in turn impairs vesicular trafficking of Cer from the ER to the Golgi apparatus. Both transport systems contribute to the accumulation of Cer at the ER, thereby inducing ER stress. Furthermore ceramide synthase 4 (CerS4) and serine palmitoyltransferase (SPT) , , both residing in the endoplasmic reticulum (ER), have been shown to be involved in regulating Cer levels in β-cells in response to lipotoxicity and/or glucolipotoxicity.
